RHEA:69915: guanosine(out) + 2 Na(+)(out) = guanosine(in) + 2 Na(+)(in)

Left side:
- guanosine (outside): CHEBI:16750; formula C10H13N5O5, charge 0; SMILES Nc1nc2c(ncn2[C@@H]2O[C@H](CO)[C@@H](O)[C@H]2O)c(=O)[nH]1
- 2 x Na(+) [sodium(1+)] (outside): CHEBI:29101; formula Na, charge 1; SMILES [Na+]
Right side:
- guanosine (inside): CHEBI:16750; formula C10H13N5O5, charge 0; SMILES Nc1nc2c(ncn2[C@@H]2O[C@H](CO)[C@@H](O)[C@H]2O)c(=O)[nH]1
- 2 x Na(+) [sodium(1+)] (inside): CHEBI:29101; formula Na, charge 1; SMILES [Na+]
Reaction SMILES (left to right): NC1=NC2=C(N=CN2[C@@H]2O[C@H](CO)[C@@H](O)[C@H]2O)C(=O)N1.[Na+].[Na+]>>NC1=NC2=C(N=CN2[C@@H]2O[C@H](CO)[C@@H](O)[C@H]2O)C(=O)N1.[Na+].[Na+]
Status: approved, transport across a membrane, chemically balanced.

Enzymes curated in Swiss-Prot (4 proteins, 4 organisms):
- Homo sapiens (Human): SLC28A3, Solute carrier family 28 member 3 (Q9HAS3; experimental; PMID:11032837)
- Mus musculus (Mouse): Slc28a3, Solute carrier family 28 member 3 (Q9ERH8; experimental; PMID:11032837)
- Eptatretus stoutii (Pacific hagfish): SLC28A3, Solute carrier family 28 member 3 (Q9UA35; by similarity)
- Rattus norvegicus (Rat): Slc28a3, Solute carrier family 28 member 3 (Q8VIH3; by similarity)

Literature: PMID:11032837
